Regulator: motesanib
Type: chemical
Organism: Homo sapiens
Identifier: CHEBI:51098

Targets:
1. motesanib (chemical) down-regulates FLT1 by chemical inhibition. Other
2. motesanib (chemical) down-regulates the activity of FLT1 by chemical inhibition. PMID 22037378
3. motesanib (chemical) down-regulates FLT4 by chemical inhibition. Other
4. motesanib (chemical) down-regulates the activity of FLT4 by chemical inhibition. PMID 22037378
5. motesanib (chemical) down-regulates the activity of KDR by chemical inhibition. PMID 22037378
6. motesanib (chemical) down-regulates KDR by chemical inhibition. Other
7. motesanib (chemical) down-regulates KIT by chemical inhibition. Other
8. motesanib (chemical) down-regulates RET by chemical inhibition. Other